Text mining of the figure suggests these Homo sapiens genes: HK2, HK1, F2, PFKFB3, PDC, ARG1, ASS1, IDH2

Caption: Metabolism of macrophages is beneficial to host defense or pathogen survival of during Mtb infection. HIF-1α, which is expressed in macrophage infected with Mtb, lowers the level of pyruvate by upregulating lactate dehydrogenase-A (LDH) and producing lactate. Pyruvate is a carbon source for Mtb and is used for proliferation. Thus, lowering the pyruvate level is advantageous for host defense. The glycolysis induced by Mtb infection limits Mtb survival through IL-1β induction. Elevated glycolytic flux and downregulated succinate dehydrogenase (SDH) in Mtb-infected macrophages triggers succinate accumulation. Succinate exhibits a pro-inflammatory reaction by inducing HIF-1α activation and IL-1β production. The pro-inflammatory mitochondrial ROS produced by succinate oxidation can limit necroptosis and Mtb replication by lowering ROS levels with nicotinamide adenine dinucleotide (NAD+) supplements. The enzymes participating in the TCA cycle and oxidative phosphorylation (OXPHOS) of macrophages infected with Mtb are downregulated. Itaconate inhibits SDH-mediated oxidation to increase succinate levels and induce IRG1-mediated anti-inflammatory responses. Arginase-1 (Arg1) contributes to the survival of pathogens in the early stages of infection, but controls infections during chronic infection. In macrophages, IDO-mediated tryptophan depletion induces immune tolerance, whereas inhibition of tryptophan synthesis using a specific gene deficiency in Mtb has a synergistic effect on Mtb growth inhibition. Macrophages infected with Mtb promote intracellular lipid metabolism to promote lipid droplet (LD) formation and differentiation into “foamy” macrophages, a characteristic of granulomas. This process is dependent on de novo cholesterol and fatty acid synthesis (FAS). Autophagy inhibited by the miR-33 locus blocks lipid catabolism and promotes cellular lipid accumulation. LD components, such as triacylglycerol (TAG) and cholesterol ester (CE), are nutrient sources for Mtb. Statins that inhibit cholesterol biosynthesis in hosts with chronic Mtb infection can be a host-directed drug target. Since the production of lipoxin A4 (LXA4) in Mtb-infected macrophages induces necrosis and prostaglandin E2 (PGE2) induces apoptosis, preferential PGE2synthesis in the host may be an important host-directed therapy (HDT) for antimycobacterial responses. The blue pathway should be enhanced, and the red pathway weakened in favor of the host. In the immune metabolism of host cells infected by Mtb, increased expression and activity are green, and decreased expression and activity are purple.
Paper: Understanding Metabolic Regulation Between Host and Pathogens: New Opportunities for the Development of Improved Therapeutic Strategies Against Mycobacterium tuberculosis Infection. Ji-Hae Park, et al. Front Cell Infect Microbiol. 2021;11:635335. PMC8007978, F2
Pathway figure: Metabolism of macrophages is beneficial to host defense or pathogen survival of during Mtb infection
